Possible Homo sapiens genes, matched automatically to the figure's text: HDAC3, MDM2, PCNA, HLTF, SMAD4

Caption: Cellular functions of monoubiquitination. (a) Mdm2 binds, monoubiquitinates, and stabilizes HDAC3, which forms a complex with co-repressors including DNMT and NCor1–SMRT to repress the transcription of tumor suppressors p53 and p21. (b) Monoubiquitinated RTKs are sorted to the lysosomal compartment, limiting their recycling to the plasma membrane. (c) TGF-β binds to its receptors to activate R-SMADs, which form a complex with SMAD4. The SMAD complex translocates into the nucleus to regulate target gene transcription. Monoubiquitination of SMAD4 blocks its interaction with phospho-SMAD2, resulting in inactivation of TGF-β signaling. (d) In response to proapoptotic stimuli, mono- and di-ubiquitinated DEDD and caspase-3 aggregate on intermediate filaments, leading to activation of caspase-3, cleavage of keratin 18, and collapse of intermediate filaments. (e) HLTF mediates PCNA polyubiquitination, and RAD6–RAD18 mediates PCNA monoubiquitination. In the presence of HLTF, PCNA monoubiquitination leads to its polyubiquitination, which favors the template switching (TS) pathway; in the absence of HLTF, monoubiquitinated PCNA triggers the translesion synthesis (TLS) pathway.
Paper: Monoubiquitination in Homeostasis and Cancer. Yujie Chen, et al. Int J Mol Sci. 2022 Jun;23(11):5925. PMC9180643, F3
Pathway figure: Monoubiquitination in Homeostasis and Cancer
